N-acetylneuraminic acid 9-phosphate (Homo sapiens): relations recorded in Recon X
The pairs below are inferred automatically from reactions and complexes. Any citations are for those, not for the pair itself.

N-acetylneuraminic acid 9-phosphate is produced from N-acetyl-D-mannosamine 6-phosphate(2-) [PMID 10749855]; phosphoenolpyruvate [PMID 10749855].
N-acetylneuraminic acid 9-phosphate is used to produce N-acetylneuraminate [PMID 16237198].